Compound: 17beta-Hydroxy-2-methylandrost-1,4-dien-3-one
KEGG compound C14925

## Properties
* Formula: C20H28O2
* Exact mass: 300.2089
* Mol weight: 300.43

## Cross-references
* PubChem: 17395923
* ChEBI: 79450
* NIKKAJI: J2.790.727J
